HSD17B7, hydroxysteroid (17-beta) dehydrogenase 7 (Homo sapiens)

Lipid-related gene in the LIPID MAPS Proteome Database (LMP001984). Gene ID 51478. UniProt P56937.

Synonyms: PRAP; SDR37C1
Alternate names: 3-keto-steroid reductase; 17-beta-HSD 7; estradiol 17-beta-dehydrogenase 7; 17beta hydroxysteroid dehydrogenase; 17-beta-hydroxysteroid dehydrogenase 7; 17 beta-hydroxysteroid dehydrogenase type VII; short chain dehydrogenase/reductase family 37C, member 1
Map Location: 1q23
EC Number: 1.1.1.270
Summary: HSD17B7 encodes an enzyme that functions both as a 17-beta-hydroxysteroid dehydrogenase (EC 1.1.1.62) in the biosynthesis of sex steroids and as a 3-ketosteroid reductase (EC 1.1.1.270) in the biosynthesis of cholesterol (Marijanovic et al., 2003 [PubMed 12829805]).[supplied by OMIM, May 2010]
Catalytic Activity: 17-beta-estradiol + NAD(P)(+) = estrone + NAD(P)H.
Catalytic Activity: A 3-beta-hydroxysteroid + NADP(+) = a 3- oxosteroid + NADPH.
Function: Responsible for the reduction of the keto group on the C-3 of sterols.
Pathway: Steroid biosynthesis; estrogen biosynthesis.
Pathway: Steroid biosynthesis; zymosterol biosynthesis; zymosterol from lanosterol: step 5/6.
Ptm: Phosphorylated.
Similarity: Belongs to the short-chain dehydrogenases/reductases (SDR) family. ERG27 subfamily.
Subcellular Location: Cell membrane; Single-pass membrane protein.
Tissue Specificity: Highly expressed in adrenal gland, liver, lung and thymus. Expressed in breast, ovaries, pituitary gland, pregnant uterus, prostate, kidney, lymph node, small intestine, spinal cord and trachea. Weakly expressed in all other tissues tested. Isoform 3 is expressed in eye ciliary epithelial cells and neuroendocrine cells.
KEGG pathways: Ovarian steroidogenesis; Steroid hormone biosynthesis
BioCyc pathways: zymosterol biosynthesis
GO function: 3-keto sterol reductase activity (IEA); estradiol 17-beta-dehydrogenase activity (TAS)
GO process: cholesterol biosynthetic process (TAS); estrogen biosynthetic process (IEA); small molecule metabolic process (TAS)
GO component: endoplasmic reticulum membrane (TAS); integral component of membrane (IEA); plasma membrane (IEA)
Domains: Glucose/ribitol dehydrogenase; NAD(P)-binding domain; Short-chain dehydrogenase/reductase SDR